Pathway figure: Multi-Omics Analysis of Multiple Glucose-Sensing Receptor Systems in Yeast
Paper: Multi-Omics Analysis of Multiple Glucose-Sensing Receptor Systems in Yeast. Shuang Li, et al. Biomolecules. 2022 Feb;12(2):175. PMC8961648, F4
Candidate Homo sapiens genes, from OCR of the figure and alias matching: PCK1, GAD1, ACO1, ARG1, IDH1

Caption: KEGG pathways regulated by GPR1 or SNF3 and RGT2. Regions of interest in the KEGG pathway are shown with genes displayed as rectangles and metabolites displayed as circles. KEGG compound name for each metabolite is labeled beside the circle. Standard gene names are labeled inside the rectangle. For enzyme complexes, the gene name for the major component is shown followed with an ellipsis. The directions of irreversible enzymatic reactions are shown by the arrows. Reversible reactions are connected by straight lines. DEGs and SPMs are highlighted in red (gpr1Δ) and blue (snf3Δ rgt2Δ). Shared DEGs and SPMs are colored half red and half blue. (a) as compared with snf3Δ rgt2Δ, gpr1Δ affected more components in citrate cycle (TCA cycle, functional category: carbohydrate); (b) as compared with gpr1Δ, snf3Δ rgt2Δ affected more components in alanine, aspartate and glutamate metabolism (showing aspartate and glutamate specifically, functional category: amino acid).
